Caption: Schematic timeline of the experimental process.
Paper: Luteolin-7-O-β-d-glucuronide Ameliorates Cerebral Ischemic Injury: Involvement of RIP3/MLKL Signaling Pathway. Xing Fan, et al. Molecules. 2024 Apr;29(7):1665. PMC11013290, F2
Pathway figure: Luteolin-7-O-Beta-d-glucuronide Ameliorates Cerebral Ischemic Injury: Involvement of RIP3/MLKL Signaling Pathway
